Relations of Homo sapiens XKR8 in Comparative Toxicogenomics Database, through Pathway Commons
Pathway Commons computed the links between genes from records about chemicals. Many just mean that two genes share a chemical or a treatment in the cited papers.

XKR8 is affected by 4,4'-sulfonyldiphenol [PMID 34979203]; CGP 52608 [PMID 28238834]; N(alpha)-methyl-L-tryptophan [PMID 31054353]; Vitamin E [PMID 19244175]; benzo[a]pyrene [PMID 27901495]; cisplatin [PMID 27392435]; diazinon [PMID 22964155]; disodium selenite [PMID 18175754]; sunitinib [PMID 31533062]; temozolomide [PMID 31758290]; urethane [PMID 28818685].
XKR8 is in a complex with RORA.